Candidate Homo sapiens genes, from OCR of the figure and alias matching: TGFB1, MTOR, SRF

Caption: Schematic summary. TGFβ-1 induces protein translation through the phosphorylation of members of a pathway including AKT and mTOR resulting in the activation of the 40S ribosomal subunit in the translation apparatus. TGFβ-1 induces cell differentiation through phosphorylation of FAK and induction of SRF. The phosphorylation of FAK stimulates the movement of MRTF into the nucleus where it binds to SRF, increasing transcription of α-SMA. PGE2 inhibits these pathways through the EP2 receptor, cAMP, and distinct PKAR subunit isoforms with or without associated AKAPs: RIβ for translation and RIIβ for differentiation.
Paper: Distinct PKA regulatory subunits mediate PGE2 inhibition of TGFβ-1-stimulated collagen I translation and myofibroblast differentiation. Scott H. Wettlaufer, et al. Am J Physiol Lung Cell Mol Physiol. 2017 Oct 1;313(4):L722-L731. PMC6148086, F8
Pathway figure: Schematic summary
